# DDX41
Organism: Homo sapiens

Complexes listed under this subunit:
- DDX41 x2 [PDB; PDB:5gvs, PDB:2p6n, PDB:5h1y]
- HT_DM_Cluster183: CROCC, CNTRL, KTN1, GCC2, ACSF2, CEP250, DDX41 [Compleat; PMID 22036573]